# probable phosphodiesterase (PA2990); also called ugpQ

Organism: Pseudomonas aeruginosa PAO1
Location: Cytoplasmic
General function: lipid metabolic process
Specific function: phosphoric diester hydrolase activity

## Gene Ontology
Function: phosphoric diester hydrolase activity
Process: lipid metabolic process